Curated chemical-gene interactions, Comparative Toxicogenomics Database
Organism: Platichthys flesus

The compound results in increased expression of mRNA:
- ABHD12, AGXT, ALAS1, ALDH2, ANAPC11, ANXA11B, AP3S1, APEX1, ARL6IP1, ARPC4, ARRDC3, ATAD1, ATP5F1A, ATP5MC3, AURKAIP1, B2M, BMA-TUT-1, BPHL, CACYBP, CAPZB, CBR1, CCL8, CCND2, CCT8, CD22, CD3G, CHPT1, CLTC, COMTD1, COX5A, COX6C, COX7A2, COX7C, COX8C, CRK, CSTB, CYP2K6, DERL2, DHDH, DHX38, DIABLO, DNAJC1, DPH5, DPM2, DPP3, EEA1, EEF1B2, EI2BG, EIF2AK1, EIF3H, EIF4EBP3, EIF4G3, F2, FAH, FARSA, FBXL5, FNTA, GATA6, GPAT3, GPBP1L1, GPX3, GRHPR, GTF2A2, GYS1, HADHB, HDAC1, HIGD1A, HLA-DRB5, HNMT, HNRNPAB, HS90A, HS90B, HSD17B10, HSD3B7, HSPBP1, ID2, IDH3A, IL16, IMPA1, ITIH3, KHSRP, KMT2B, LBR, MAN1C1, MED14, MEP1B, MESR6, MFAP1, MIOX, MMP9, MPHOSPH6, NARS1, ND3, NDUFC2, NHP2, NPM1, NPM3, PABPC1, PDCD2, PES1, PHF20, PLP2, POLR2F, PPIB, PPIL1, PPP4C, PPP6R2, PRDX1, PRPSAP1, PRR15L, PSMA3, PSMA4, PSMB8, PSMC5, PSMD12, RASL11B, RBM39, REM2, RFC5, RPL17, RPL18, RPLP1, RPS10, RPS12, RPS14, RPS16, RPS18, RPS27, RPS3A, RTN1, SEC22BB, SEC63, SELENBP1, SELENOF, SEPHS2, SETDB1, SETMAR, SLC4A2, SLC6A19, SNRPE, SNU13, SOD1, SPR, SRRM4, SRSF11, SSR3, STIP1, SUCLG1, SULT5A1, SUMO2 (PMID 18804290)
- SUMO3B, SYNCRIP, TALDO1, TCP1, TIMM9, TM4SF4, TM9SF2, TMED7, TOB1B, TRPM2, TUBA4A, TUBB4B, TYMP, UBA52, UBL4A, UBL5, UFC1, UQCR11, UQCRFS1, USP16, VKORC1, VMO1 (PMID 18804290)
- CYP1A (PMID 16714392)

The compound results in decreased expression of mRNA:
- ABHD6, ACAT1, AHSG, ALDH1L2, AMPD1, APOA1, APOC2, APOD, AS3MT, BTF3, C8G, CBS, CCNG1, CD59, CDC45, CEBPA, CELA2A, CFB, CHCHD3, COPE, COX5B, CPB1, CST3, CTSV, CYP3A4, CYTB, DARMIN.L, DDX27, EMC4, ETV6, F7, FABP6, FCER1G, FGA, FGG, FTH1, FXYD3, GABPB1, GNG5, HBA1, HBE1, HBZ, HPRT1, LAMTOR2, LRP2, MAPK12, MED10, MED8, MYL12A, NMRK2, NPTX1, OAZ1, PRF1, PRG4, PTS, RPL6, RPS13, RPS15A, S100A13, S8, SHMT1, SIX6, SND1, TCN2, TRAPPC1, TRIM16, UBE2L3, UBE2R2, UBE2V2, USP14, ZNF234 (PMID 18804290)

The compound affects the expression of mRNA:
- C3, CHCHD2, COX6A1, CP, CSF3, CTSA, HAMP, HSP7C, KRT18, OST4, PPA2, PPP1CA, PSMA7, PTGDS, REEP5, RNF5, SEC61A1, SELENOM, TIMM21 (PMID 18804290)

Interactions in context:
- Cadmium inhibits the reaction [the compound results in increased expression of CYP1A mRNA] (PMID 16714392)

Compound: Methylcholanthrene (MeSH D008748)
